Prmt3 (MGI:MGI:1919224)
GO-CAM causal activity model. Organism: Mus musculus.

Annotated activities:
- Prmt3 has protein-arginine N-methyltransferase activity [direct assay: PMID 18495660]